Transcription factor: FOXF2 (forkhead box F2)
Species: Homo sapiens
Database: CollecTRI
Content: signed transcription factor to target gene interactions collected from curated and text-mined resources

Activated targets (5):
- CXCL12 (C-X-C motif chemokine ligand 12): TRRUST; PMID 19562724
- BAMBI (BMP and activin membrane bound inhibitor): TRRUST; PMID 19562724
- IRF2BPL (interferon regulatory factor 2 binding protein like): SIGNOR; PMID 29374064
- SFTPB (surfactant protein B): GOA; PMID 8626802
- WASF2 (WASP family member 2): TRRUST; PMID 19562724

Repressed targets (5):
- MT1E (metallothionein 1E): TRRUST; PMID 19562724
- PDGFA (platelet derived growth factor subunit A): TRRUST; PMID 19562724
- MT1F (metallothionein 1F): TRRUST; PMID 19562724
- ITGB1 (integrin subunit beta 1): TRRUST; PMID 19562724
- PSG7 (pregnancy specific beta-1-glycoprotein 7): TRRUST; PMID 19562724

Targets with no sign in the literature, counted as activated by default (3):
- CDH1 (cadherin 1): ExTRI, NTNU curated; PMID 11278651
- GH2 (growth hormone 2): ExTRI, NTNU curated; PMID 16772323
- TLN1 (talin 1): ExTRI, NTNU curated; PMID 11278651
